Ortholog: aminoglycoside 6'-N-acetyltransferase II
KEGG ortholog K19301
Symbol: aac6-II
EC: 2.3.1.82

Functional classification:
KEGG Orthology (KO) > Brite Hierarchies > Protein families: signaling and cellular processes > Antimicrobial resistance genes
Enzymes > 2. Transferases > 2.3  Acyltransferases > 2.3.1  Transferring groups other than aminoacyl groups > 2.3.1.82  aminoglycoside 6'-N-acetyltransferase
Antimicrobial resistance genes > Gene variants > Aminoglycoside resistance genes > N-Acetyltransferases
Antimicrobial resistance: KEGG signatures [br01600.html] > Signature KOs for antimicrobial resistance

Cross-references:
COG: COG1670
GO: 0047663

References:
Shaw KJ et al. Isolation, characterization, and DNA sequence analysis of an AAC(6')-II gene from Pseudomonas aeruginosa. Antimicrob Agents Chemother 33:2052-62 (1989) PMID:2515793
Shaw KJ et al. Molecular genetics of aminoglycoside resistance genes and familial relationships of the aminoglycoside-modifying enzymes. Microbiol Rev 57:138-63 (1993) PMID:8385262
